Candidate Homo sapiens genes, from OCR of the figure and alias matching: POMC, LTA, AP1S2, IRF6, IL12B, IL12A, IL10

Caption: Proposed pathways for the correction by probiotics of abnormalities of colonic flora induced by stress. Published reports provide evidence for a potential use of probiotics in gastrointestinal disorders such as inflammatory bowel disease, inflammatory bowel syndrome and food allergies. Stressful life events contribute to the development of these diseases accompanied with gastrointestinal function alterations. Probiotics can correct gut disturbances induced by stress by targeting several sites of action, resulting in a long gut–brain neuroimmune reflex pathway. (1) Locally, at the epithelium site, probiotics have numerous properties—namely, a trophic effect on intestinal villosities, normalisation of gut microbiota, prevention of adhesion of luminal bacteria, and reinforcement of the barrier function by enhancing barrier integrity. (2) At the intestinal mucosal level, probiotics by secretion of soluble factors or directly through activation of specific receptors, such as Toll‐like receptors (TLRs), mannose receptors or dendritic cell‐specific intercellular adhesion molecule 3‐grabbing nonintegrin (DC‐SIGN) from dendritic cells (DCs) can stimulate other immune cells like mast cells, T lymphocytes, normalising the ratio of pro‐ versus anti‐inflammatory cytokines. (3) Through a cytokine neurohumoral route, probiotics may indirectly stimulate afferent nerve fibres—that is, vagus afferents, resulting in (4) a reduction in the levels of systemic corticosterone and adrenocorticotrophic hormone (ACTH).
Paper: Role of probiotics in correcting abnormalities of colonic flora induced by stress. Helene Eutamene, et al. Gut. 2007 Nov;56(11):1495-1497. PMC2095678, F1
Pathway figure: Role of probiotics in correcting abnormalities of colonic flora induced by stress
